# VRK1
Organism: Homo sapiens
Identifier: Q99986
Protein name: Serine/threonine-protein kinase VRK1

Regulation collected from pathway and interaction resources:
- VRK1 (Serine/threonine-protein kinase VRK1) acts on VRK1 [HINT, dbPTM, iPTMnet; PMID 10951572, 11883897, 21920476, 22621922, 26068304, 28790404, 30461091, 36596360]
- TP53 (Cellular tumor antigen p53) activates VRK1 [HINT, HPRD, IntAct, Wang; PMID 10951572, 11883897, 15542844, 24492002, 29340707, 10747897, 11709713]
- PLK3 (Serine/threonine-protein kinase PLK3) activates VRK1 [HPRD, HPRD-phos, IntAct, PhosphoSite, RLIMS-P, SIGNOR, dbPTM, iPTMnet; PMID 19103756, 20068231, 17617371]
- ATR (Serine/threonine-protein kinase ATR) acts on VRK1 [SPIKE; PMID 18077418]
- PRKCD (Protein kinase C delta type) inhibits VRK1 [REACH, SIGNOR, Sparser, iPTMnet; PMID 21346188]
- Phosphorylation at Ser342 by PLK3 [HPRD, PhosphoSite, RLIMS-P, SIGNOR, dbPTM; PMID 19103756, 20068231]
- Phosphorylation at Thr355 by PRKCD [REACH, SIGNOR, Sparser; PMID 21346188]; VRK1 [HPRD, PhosphoSite, RLIMS-P, phosphoELM; PMID 11883897]
- Phosphorylation at Ser376 by VRK1 [PhosphoSite]
- Phosphorylation at Thr386 by VRK1 [PhosphoSite]

Intercellular roles and location: intracellular, receptor